Organism: Burkholderia cepacia (Pseudomonas cepacia)

Member: Chlorocatechol 1,2-dioxygenase, gene tfdC, UniProt P0A397, EC 1.13.11.-
  3,5-dichlorocatechol + O2 = (2E,4E)-2,4-dichloromuconate + 2 H(+) [RHEA:48572]
  3-chlorocatechol + O2 = (2E,4Z)-2-chloromuconate + 2 H(+) [RHEA:48568]
  3,4-dichlorocatechol + O2 = (2Z,4Z)-2,3-dichloromuconate + 2 H(+) [RHEA:48980]
  3,6-dichlorocatechol + O2 = (2E,4E)-2,5-dichloromuconate + H(+) [RHEA:35055]
  3,4,6-trichlorocatechol + O2 = (2Z,4E)-2,3,5-trichloromuconate + H(+) [RHEA:51880]
  Cofactors: Fe(3+)
  Evidence for the pathway: by similarity

Pathway: 3-chlorocatechol degradation (aromatic compound metabolism) in Burkholderia cepacia (Pseudomonas cepacia).
